RHEA:10516: hydroxycyclohexanecarboxylate dehydrogenase

Enzyme classification: EC 1.1.1.166, hydroxycyclohexanecarboxylate dehydrogenase
Equation: (1S,3R,4S)-3,4-dihydroxycyclohexane-1-carboxylate + NAD(+) = (1S,4S)-4-hydroxy-3-oxocyclohexane-1-carboxylate + NADH + H(+)
Left side:
- (1S,3R,4S)-3,4-dihydroxycyclohexane-1-carboxylate: CHEBI:57413; formula C7H11O4, charge -1; SMILES O=C([O-])[C@H]1CC[C@H](O)[C@H](O)C1
- NAD(+) [NAD(1−)]: CHEBI:57540; formula C21H26N7O14P2, charge -1; SMILES NC(=O)c1ccc[n+]([C@@H]2O[C@H](COP(=O)([O-])OP(=O)([O-])OC[C@H]3O[C@@H](n4cnc5c(N)ncnc54)[C@H](O)[C@@H]3O)[C@@H](O)[C@H]2O)c1
Right side:
- (1S,4S)-4-hydroxy-3-oxocyclohexane-1-carboxylate: CHEBI:57414; formula C7H9O4, charge -1; SMILES O=C([O-])[C@H]1CC[C@H](O)C(=O)C1
- NADH [NADH(2−)]: CHEBI:57945; formula C21H27N7O14P2, charge -2; SMILES NC(=O)C1=CN([C@@H]2O[C@H](COP(=O)([O-])OP(=O)([O-])OC[C@H]3O[C@@H](n4cnc5c(N)ncnc54)[C@H](O)[C@@H]3O)[C@@H](O)[C@H]2O)C=CC1
- H(+) [hydron]: CHEBI:15378; formula H, charge 1; SMILES [H+]
Reaction SMILES (left to right): O=C([O-])[C@H]1CC[C@H](O)[C@H](O)C1.NC(=O)C1=CC=C[N+]([C@@H]2O[C@H](COP(=O)([O-])OP(=O)([O-])OC[C@H]3O[C@@H](N4C=NC5=C4N=CN=C5N)[C@H](O)[C@@H]3O)[C@@H](O)[C@H]2O)=C1>>O=C([O-])[C@H]1CC[C@H](O)C(=O)C1.NC(=O)C1=CN([C@@H]2O[C@H](COP(=O)([O-])OP(=O)([O-])OC[C@H]3O[C@@H](N4C=NC5=C4N=CN=C5N)[C@H](O)[C@@H]3O)[C@@H](O)[C@H]2O)C=CC1.[H+]
Status: approved, chemically balanced.
Gene Ontology function: GO:0047010 hydroxycyclohexanecarboxylate dehydrogenase activity
Cross-references: MetaCyc 1.1.1.166-RXN; MetaCyc 1.1.1.166-RXN; KEGG R05315

Literature: PMID:4375976
